Possible Homo sapiens genes, matched automatically to the figure's text: PTEN, NLRP3, MTOR, GCLC, NQO1
Possible Mus musculus genes, matched automatically to the figure's text: Pten, Nlrp3, Mtor, Gclc, Nqo1

Caption: Injury factors activate TLR4/MyD88 and promote IKKα/β phosphorylation. The degradation of IκB facilitates the translocation of p65 of NF-κB to the nucleus, thereby increasing the expression of inflammatory factors. Phosphorylation of PI3K triggers the conversion of PIP2 to PIP3 and stimulates Akt phosphorylation. Akt activates mTOR to phosphorylate 4EBP1, and P70S6K to enhance autophagy. Activated p62 may inhibit Keap1 and Nrf2 complexes, promote the release of Nrf2 into the cytoplasm, and then translocate to the nucleus. After Nrf2 enters the nucleus, it upregulates the expressions of HO-1, NQO1, and GCLC, leading to oxidation impairment and hindering the phosphorylation of JNK and p38. Phosphorylated JNK and p38 activate NF-κB. Mitochondrial damage produces ROS and RNS, which activates the phosphorylation of JNK and p38 downstream of MAPK. The NF-κB stimulates NLRP3, and Nrf2 inhibits NLRP3 activation.
Paper: Quercetin Can Improve Spinal Cord Injury by Regulating the mTOR Signaling Pathway. Xichen Wang, et al. Front Neurol. 2022;13:905640. PMC9163835, F1
Pathway figure: Quercetin Can Improve Spinal Cord Injury by Regulating the mTOR Signaling Pathway
